Candidate Homo sapiens genes, from OCR of the figure and alias matching: LRP5, LRP6, APC, CTNNB1

Caption: HCMV regulates the classical Wnt/β-catenin signaling pathway. When the Wnt pathway is switched off (the Wnt receptor complex is not bound to the ligand), GSK3α/β phosphorylates β-catenin, which is then ubiquitinated and rapidly destroyed by proteasome targeting. In the nucleus, binding of Groucho to TCF/LEF inhibits transcription of Wnt target genes. When the Wnt signaling pathway is opened, the Fzd/LRP receptor complex activates the classical signaling pathway. Receptor recruitment to Dvl serves as a docking platform for components of the β-catenin disruption complex. Wnt induces GSK3β and CK1/CK2 to phosphorylate LRP5/6, which regulates Axin docking and releases β-catenin. In the nucleus, β-catenin replaces Groucho in Tcf/Lef, thereby promoting transcription of Wnt target genes. HCMV reduces the poly-ADP-ribosylation activity of end-anchor polymerase, thereby stabilizing Axin and inhibiting the Wnt pathway. HCMV US28 inhibits GSK3 activity via the ROCK pathway, β-catenin cannot be phosphorylated for degradation HCMV US28 inhibits GSK3 activity through the ROCK pathway, and β-catenin cannot be phosphorylated and degraded
Paper: The Effects of Viral Infections on the Molecular and Signaling Pathways Involved in the Development of the PAOs. Xiaozhou Liu, et al. Viruses. 2024 Aug;16(8). PMC11359136, F2
Pathway figure: HCMV regulates the classical Wnt/Beta-catenin signaling pathway
